One subsystem of iAM_Pv461, a genome-scale metabolic model of Plasmodium vivax Sal-1: 1 reaction and 1 gene.
The model file names no subsystems; reactions are grouped by the subsystem or pathway that their identifiers have in BiGG, VMH, KEGG or MetaCyc, so a group may be only a fragment of its pathway.

1. Trans,trans,cis-geranylgeranyl diphosphate synthase, EC 2.5.1.-
   Farnesyl diphosphate + Isopentenyl diphosphate -> Diphosphate + Trans,trans,cis-Geranylgeranyl diphosphate  (cytosol)
   Genes: PVX_092962

Subsystem: N-Glycan biosynthesis